Pathway figure: The apoptosis signaling pathway
Paper: In-silico analysis of nsSNPs in BCL-2 family proteins: Implications for colorectal cancer pathogenesis and therapeutics. Amanda Shen-Yee Kong, et al. Biochem Biophys Rep. 2025 Jun;42(NA). PMC11979393, F1
Possible Homo sapiens genes, matched automatically to the figure's text: BID, BAX, FADD, TRADD, TRAF2, BCL2

Caption: A schematic representation of the apoptosis signaling pathway. Created with BioRender.com (accessed on September 17, 2024).APAF-1, Apoptotic protease-activating factor-1; cIAPs, Cellular inhibitor of apoptosis proteins; FADD, Fas-associated death domain; OMI, High-temperature requirement; RIP, Receptor-interacting protein; SMAC; Second mitochondrial activator of caspases; TRADD, TNF receptor-associated death domain; TRAF2, TNF receptor-associated factor 2
